biosynthesis of prostaglandins

Organism: Mus musculus
Source: MouseCyc (gene list; steps from MetaCyc)

Genes (11): Ptgs2, Ptgs1, Ptgis, Tbxas1, Hpgds, Hpgd, Ptgds, Ptges2, Ptges, Ptges3, Akr1c6

Identifier: PWY3DJ-35583
